MNXR165855: [tyrosine 3-monooxygenase] kinase

Reaction: L-seryl-[tyrosine-3-monooxygenase] (MNXM1091155) + ATP (MNXM3) = O-phospho-L-seryl-[tyrosine-3-monooxygenase] (MNXM1091156) + ADP (MNXM40333)
Not balanced or not checked.
Compounds:
- L-seryl-[tyrosine-3-monooxygenase] (MNXM1091155; rheaG:15779)
- ATP (MNXM3; chebi:30616), C10H12N5O13P3, charge -4, SMILES NC1=NC=NC2=C1N=CN2[C@@H]1O[C@H](COP(=O)([O-])OP(=O)([O-])OP(=O)([O-])[O-])[C@@H](O)[C@H]1O
- O-phospho-L-seryl-[tyrosine-3-monooxygenase] (MNXM1091156; rheaG:15780)
- ADP (MNXM40333; chebi:456216), C10H12N5O10P2, charge -3, SMILES NC1=NC=NC2=C1N=CN2[C@@H]1O[C@H](COP(=O)([O-])OP(=O)([O-])[O-])[C@@H](O)[C@H]1O
EC numbers: 2.7.11.6 ([tyrosine 3-monooxygenase] kinase)

The same reaction in each source database:
- Rhea 17133: L-seryl-[tyrosine-3-monooxygenase] + ATP = O-phospho-L-seryl-[tyrosine-3-monooxygenase] + ADP + H(+)
